Compound: Aminoacrylate
KEGG compound C20253
Also called: (Z)-3-Aminoacrylate

[Properties]
  Formula: C3H5NO2
  Exact mass: 87.0320
  Mol weight: 87.08

[Reactions]
  Ureidoacrylate + H2O <=> Aminoacrylate + Carbamate (R09980, EC 3.5.1.110)
  (Z)-3-Peroxyaminoacrylate <=> Aminoacrylate (R09982)
  Aminoacrylate + H2O <=> 3-Oxopropanoate + Ammonia (R09983, EC 3.5.1.-)
  Ureidoacrylate + H2O <=> Aminoacrylate + CO2 + Ammonia (R12625, EC 3.5.1.110)

[Pathways]
  Pyrimidine metabolism (map00240)
  Metabolic pathways (map01100)

[Modules]
  Pyrimidine degradation, uracil => 3-hydroxypropanoate (M00939)

[Cross-references]
  PubChem: 163311996
